shisonin biosynthesis

Organisms with evidence: Salvia splendens, Glandularia x hybrida, Perilla frutescens
Source: PlantCyc 17.0

Reaction steps:
1. (E)-4-coumaroyl-CoA + cyanidin-3-O-β-D-glucoside => cyanidin 3-(p-coumaroyl)-glucoside + coenzyme A (EC 2.3.1.215; RXN-8204)
   enzyme: cyanidin 3-O-glucoside-p-coumaroyltransferase [Arabidopsis thaliana], encoded by At1g03495; inhibited by sinapoyl-CoA; evidence: PMID 17425720. Note: Employing a functional genomics approach which focuses on BAHD genes coinciding with high anthocyanin accumulation under stress conditions (low phosphate, high sucrose) two genes encoding for aromatic anthocyanin acyltransferases have been identified in the genome of Arabidopsis thaliana. The genes were heterologously expressed in E. coli and biochemically characterized. It was shown in vitro that the gene At1g03495 (At3AT2) encoded an aromatic anthocyanin acyltransferase that could use 4-coumaryl-CoA as acyl donor and a variety of anthocyanidin 3-O-glycoside as substrates, e.g. cyanidin-3-O-β-D-glucoside to specifically transfer the acyl group to the 6"-position of the 3-O-glucoside to form the corresponding acylated anthocyanidins i.e. cyanidin 3-O-p-coumaroylglucoside. However, anthocyanidin 3,5-diglucoside were not a good acyl acceptor of 3AT2 indicating that the 5-O-glucosylation occurs after the coumarylation of the anthocyanide glycosides. The molecular function as an aromatic anthocyanidin acyltransferase was confirmed in vivo in transformed tobacco plants unable to produce aromatic acylated anthocyanidins where the expressed Arabidopsis 3AT2 formed cyanidin 3-O-p-coumaroylglucoside. 3AT2 was highly expressed in leaves.
   enzyme: cyanidin 3-O-glucoside-p-coumaroyltransferase [Arabidopsis thaliana], encoded by At1g03940; inhibited by sinapoyl-CoA; evidence: PMID 17425720. Note: Employing a functional genomics approach which focuses on BAHD genes coinciding with high anthocyanin accumulation under stress conditions (low phosphate, high sucrose) two genes encoding for aromatic anthocyanin acyltransferases have been identified in the genome of Arabidopsis thaliana. The genes were heterologously expressed in E. coli and biochemically characterized. It was shown in vitro that the gene At1g03940 (At3AT1) encoded an aromatic anthocyanin acyltransferase that could use 4-coumaryl-CoA as acyl donor and a variety of anthocyanidin 3-O-glycoside as substrates, e.g. cyanidin-3-O-β-D-glucoside to specifically transfer the acyl group to the 6"-position of the 3-O-glucoside to form the corresponding acylated anthocyanidins i.e. cyanidin 3-O-p-coumaroylglucoside. However, anthocyanidin 3,5-diglucoside were not a good acyl acceptor of 3AT1 indicating that the 5-O-glucosylation occurs after the coumarylation of the anthocyanide glycosides. The molecular function as an aromatic anthocyanidin acyltransferase was confirmed in vivo in transformed tobacco plants unable to produce aromatic acylated anthocyanidins where the expressed Arabidopsis 3AT1 formed cyanidin 3-O-p-coumaroylglucoside. 3AT1 was highly expressed in flowers, leaves and roots.
   enzyme: anthocyanin 3-aromatic acyltransferase [Perilla frutescens], encoded by PfAT208; inhibited by Al3+, p-chloromercuribenzoate, diethylpyrocarbonate, N-ethylmaleimide, Zn2+; evidence: PMID 10845463. Note: Anthocyanidin 3-O-glucoside 6''-O-acyltransferase (3AT) has been partially purified and characterized from the red leaves of Perilla frutescens, which accumulate malonylshisonin. A part of the AT208 gene was amplified from Perilla frutescens cDNA library using degenerate primers based on conserved amino acid sequences in anthocyanin aromatic acyltransferases, and used to identify a cDNA clone. The cDNA was recombinantly expressed in Escherichia coli and purified. The recombinant enzyme catalyzed the 3-acylation of both anthocyanidin 3- glucosides and anthocyanidin 3,5-diglucosides using trans-caffeoyl-CoA and 4-coumaroyl-CoA as acyl donors. The purified enzyme from Perilla frutescens leaves prefers the monoglucosylated anthocyanins over the diglucosylated anthocyanins with only little regard to the number of hydroxyl groups on the B-ring. The enzyme was significantly inhibited after applying diethylpyrocarbonate and N-ethylmaleimide to the incubation, indicating that histidine and cysteine residues are important for the activity.
   enzyme: cyanidin 3-O-glucoside 6''-O-p-coumaroyltransferase [Matthiola incana], gene not recorded (protein anthocyanidin glucoside 6''-O-acyltransferase); inhibited by zinc sulfate, p-chloromercuribenzoate, iron(II) sulfate, zinc dichloride, copper sulfate, calcium chloride. Note: The enzymatic activity of an anthocyanidin 3-O-glucoside and 3-O-sambubioside 6''-O-acyltransferase was detected in petals of Matthiola incana in genetic lines possessing the wildtype allele u+. The protein was extracted from petals of Matthiola incana (genetic line 06) and subjected to biochemical assays. It could be shown that the anthocyanidin 3-O-glucoside/3-O-sambubioside 6''-O-acyltransferase catalyzed the transfer of either 4-coumarate or trans-caffeate from the corresponding acyl-CoA donors to the 6''-position of the 3-O-glucose moiety of either pelargonidin-3-O-β-D-glucoside or cyanidin-3-O-β-D-glucoside, forming pelargonidin 3-O-β-D-p-coumaroylglucoside, pelargonidin 3-O-β-D-caffeoylglucoside and cyanidin 3-O-β-D-p-coumaroylglucoside and cyanidin 3-O-β-D-caffeoylglucoside, respectively. In addition and with comparable efficiency anthocyanidin 3-O-sambubioside, i.e. pelargonidin 3-O-β-D-sambubioside and cyanidin 3-O-β-D-sambubioside were accepted as substrates yielding pelargonidin 3-O-β-D-(p-coumaroyl)-sambubioside, pelargonidin 3-O-β-D-(caffeoyl)-sambubioside and cyanidin 3-O-β-D-(p-coumaroyl)-sambubioside and cyanidin 3-O-β-D-(caffeoyl)-sambubioside, respectively. In contrast, anthocyanidin 3,5-diglucoside or anthocyanidin 3-O-sambubioside 5-O-glucoside were not accepted as substrates. The molecular function of the anthocyanidin 3-O-glucoside and 3-O-sambubioside 6''-O-acyltransferase was supported by the observation that only genetic lines of Matthiola incana bearing the u+u+ wild type allele expressed acyltransferase activity and accumulated the corresponding acylated anthocyanidin 3-O-glucoside and - 3O-sambubioside in the flowers. The acyltransferase activity coincided with the accumulation pattern of the acylated anthocyanidine glucosides and reached its maximum between stage 4 (petals unrolled but not unfolded) and stage 5 (petals open).
2. UDP-α-D-glucose + cyanidin 3-O-[6-O-(4-coumaroyl)]-β-D-glucoside => shisonin + UDP (EC 2.4.1; RXN-8205)
   enzyme: anthocyanin 5-O-glucosyltransferase [Perilla frutescens], encoded by PF3R4; inhibited by p-chloromercuribenzoate
   enzyme: anthocyanin 5-O-glucosyltransferase [Glandularia x hybrida], encoded by HGT8; inhibited by p-chloromercuribenzoate
3. cyanidin-3-O-β-D-glucoside + UDP-α-D-glucose => cyanidin 3,5-di-O-β-D-glucoside + UDP (EC 2.4.1.298; RXN-8169)
   enzyme: anthocyanin 5-O-glucosyltransferase [Perilla frutescens], encoded by PF3R4; inhibited by p-chloromercuribenzoate
   enzyme: cyanidin 5-O-glucosyltransferase [Rosa hybrid cultivar], encoded by 5GT. Note: Based on the amino acid identity (51-54%) with the flavonoid 5-O-glucosyltransferases of Petunia x hybrida, Perilla frutescens and Glandularia x hybrida the cDNA fragment encoding the putative flavonoid 5-O-glucosyltransferase (UF5GT) was cloned and its expression investigated under varying light conditions in petals harvested from different development stages of Rosa hybrid cultivar (cultivar 'Charleston'). The structure of the UF5GT contained the signature motif characteristic for glucosyltransferase genes. The temporal and developmental expression of the UF5GT correlated with the later stage of anthocyanin production and increased under UV-B radiation when added to white light. The UF5GT was less expressed than UF3GT resulting in a higher accumulation of cyanidin-3-O-β-D-glucoside than cyanidin 3,5-di-O-β-D-glucoside. UF5GT remained active at a lower level throughout the second half of flower development.
   enzyme: anthocyanin 5-O-glucosyltransferase [Glandularia x hybrida], encoded by HGT8; inhibited by p-chloromercuribenzoate
4. (E)-4-coumaroyl-CoA + cyanidin 3,5-di-O-β-D-glucoside => shisonin + coenzyme A (EC 2.3.1; RXN-8170)
   enzyme: anthocyanin 3-aromatic acyltransferase [Perilla frutescens], encoded by PfAT208; inhibited by Al3+, p-chloromercuribenzoate, diethylpyrocarbonate, Zn2+, N-ethylmaleimide; evidence: PMID 10845463. Note: Anthocyanidin 3-O-glucoside 6''-O-acyltransferase (3AT) has been partially purified and characterized from the red leaves of Perilla frutescens, which accumulate malonylshisonin. A part of the AT208 gene was amplified from Perilla frutescens cDNA library using degenerate primers based on conserved amino acid sequences in anthocyanin aromatic acyltransferases, and used to identify a cDNA clone. The cDNA was recombinantly expressed in Escherichia coli and purified. The recombinant enzyme catalyzed the 3-acylation of both anthocyanidin 3- glucosides and anthocyanidin 3,5-diglucosides using trans-caffeoyl-CoA and 4-coumaroyl-CoA as acyl donors. The purified enzyme from Perilla frutescens leaves prefers the monoglucosylated anthocyanins over the diglucosylated anthocyanins with only little regard to the number of hydroxyl groups on the B-ring. The enzyme was significantly inhibited after applying diethylpyrocarbonate and N-ethylmaleimide to the incubation, indicating that histidine and cysteine residues are important for the activity.
5. shisonin + malonyl-CoA => malonylshisonin + coenzyme A (EC 2.3.1.172; RXN-8171)
   enzyme: anthocyanin 5-O-glucoside-6'''-O-malonyltransferase [Salvia splendens], encoded by Ss5MaT1; activated by diethylpyrocarbonate (allosteric), Hg2+ (allosteric), acetyl-CoA (allosteric), N-ethylmaleimide (allosteric); inhibited by 4-coumarate (competitive), Cu2+, caffeate (competitive)
   follows step 2

Genes (7): At1g03495, At1g03940, PfAT208, PF3R4, HGT8, 5GT, Ss5MaT1

Identifier: PWY-5284
Pathway class: Anthocyanin Biosynthesis
Expected taxonomic range: Magnoliopsida
References: PMID 10066805, 11130659, 11809447, 12590125, 10845463, 12578391

Summary:
General background: Acetylated anthocyanins have been identified in a wide variety of flowering plants contributing to the coloration of flowers [PMID 10066805] [PMID 10845463], UV protection and defense [PMID 11130659]. It has been found that anthocyanins exposed to UV irradiation are quite stable in neutral aqueous solutions supporting their biological role in blooming tissues under solar radiation. However, a change in pH or a decreasing number of molecular associations (e.g. acylation) causes the isomerization of the usually predominant E-isomers into their Z-configured counterparts which may affect their further conversion in the pathway. The color-stabilizing effect of acetylated anthocyanins has been investigated with regard to their possible usage as food colorants. Moreover, in dye-sensitized solar cells shisonin has been used as a coating pigment that contributes to light energy harvesting. Shisonin (this pathway), a mono-malonylated anthocyanin, has been found in high amounts in Labiatae. Together with the bi-malonylated anthocyanin salvianin (salvianin biosynthesis) shisonin constitutes a major flower pigment in that genus [PMID 11809447]. Both anthocyanins occur predominantly in different species, i.e. shisonin in Perilla [PMID 12590125] and salvianin in Salvia and share key enzymatic steps of their respective biosyntheses comprising glucosylation and aromatic and aliphatic acylation. About the pathway: Cyanidin 3-O-β-D-glucoside represents the starting compound that is 5-O-glucosylated [PMID 10066805] to yield cyanidin-3,5-diglucoside. The formation of shisonin, the precursor for the aliphatic acylation with malonyl-CoA to form malonylshisonin is carried out via 3-aromatic acylation with p-coumaric acid [PMID 10845463]. The exact biosynthetic route towards shisonin is still a matter of debate and the succession of 5-O-glucosylation and 3-O-acylation remains to be demonstrated. However, it has been experimentally verified that the involved enzymes, i.e. anthocyanin 5-O-glucosidase and anthocyanidin 3-aromatic acyltransferase, accept the various intermediates in both branches [PMID 10066805] Both enzymes, the 3-aromatic acyltransferase and the anthocyanin-5-O-glucoside-6'''-O-malonyltransferase [PMID 12578391] that produces malonylshisonin express high affinities towards both pelargonidin (salvianin biosynthesis) and cyanidin (shisonin biosynthesis) derived anthocyanidin intermediates forming the corresponding aromatic and aliphatic acylated compounds. Interestingly, metabolic profiling of two chemo-varietal forms of Perilla, a green and a red form, revealed that only the red form accumulates malonylshisonin. The occurrence of other primary and secondary metabolites had not been influenced indicating that specific genes encoding anthocyanin biosynthesis and regulatory proteins such as Myb and bHLH transcribtion factors account for the difference in anthocyanin production between those two anthocyanin-chemotypes of Perilla [PMID 12590125].
